Curated chemical-gene interactions, Comparative Toxicogenomics Database
Organism: Rattus norvegicus

Effects on cell and tissue processes:
- the compound results in decreased cell population proliferation, in Mammary Glands, Animal, Cell Line, Tumor (PMID 8647655)

Compound: F 314 (MeSH C099723)
